RHEA:75339: nitrate(in) + chloride(out) = nitrate(out) + chloride(in)

Left side:
- nitrate (inside): CHEBI:17632; formula NO3, charge -1; SMILES O=[N+]([O-])[O-]
- chloride (outside): CHEBI:17996; formula Cl, charge -1; SMILES [Cl-]
Right side:
- nitrate (outside): CHEBI:17632; formula NO3, charge -1; SMILES O=[N+]([O-])[O-]
- chloride (inside): CHEBI:17996; formula Cl, charge -1; SMILES [Cl-]
Reaction SMILES (left to right): O=[N+]([O-])[O-].[Cl-]>>O=[N+]([O-])[O-].[Cl-]
Status: approved, transport across a membrane, chemically balanced.

Enzymes curated in Swiss-Prot (7 proteins, 7 organisms):
- Mus musculus (Mouse): Slc26a2, Sulfate transporter (Q62273; experimental; PMID:22190686)
- Bos taurus (Bovine): SLC26A2, Sulfate transporter (Q9BEG8; by similarity)
- Bubalus bubalis (Domestic water buffalo): SLC26A2, Sulfate transporter (Q69DJ1; by similarity)
- Equus caballus (Horse): SLC26A2, Sulfate transporter (Q65AC2; by similarity)
- Homo sapiens (Human): SLC26A2, Sulfate transporter (P50443; by similarity)
- Ovis aries (Sheep): SLC26A2, Sulfate transporter (Q9GJY3; by similarity)
- Rattus norvegicus (Rat): Slc26a2, Sulfate transporter (O70531; by similarity)

Literature: PMID:22190686
